Reaction: Alcohol + beta-D-mannose = Beta-D-Mannosides + H2O
Not balanced or not checked.
Compounds:
- Alcohol (MNXM730847; seedM:cpd00057), HO*, charge 0, SMILES [*]O[H]
- beta-D-mannose (MNXM731842; chebi:28563), C6H12O6, charge 0, SMILES OC[C@H]1O[C@@H](O)[C@@H](O)[C@@H](O)[C@@H]1O
- Beta-D-Mannosides (MNXM736153; seedM:cpd22450), C6H11O6*, charge 0, SMILES [*]O[C@@H]1O[C@H](CO)[C@@H](O)[C@H](O)[C@@H]1O
- H2O (WATER; mnx:WATER), H2O, charge 0, SMILES [H]O[H]

The same reaction in each source database:
- ModelSEED: H2O + Beta-D-Mannosides = Alcohol + beta-D-Mannose

Names: beta-mannosidase
EC numbers: 3.2.1.25 (beta-mannosidase)
Source identifiers: ModelSEED rxn43165
MetaNetX MNXR185001
